Compound: Gulono-1,4-lactone
KEGG compound C05410
Also called: Gulonolactone

[Properties]
Formula: C6H10O6
Exact mass: 178.0477
Mol weight: 178.14

[Cross-references]
CAS: 3327-64-8
PubChem: 7776
ChEBI: 177057 5571
J-GLOBAL: J206.919I
